Pathway: GMP biosynthesis
Organism: Christiangramia forsetii (strain DSM 17595 / CGMCC 1.15422 / KT0803) (Gramella forsetii)

Class: Purine metabolism

Sub-pathway: GMP from XMP (L-Gln route)
Step 1 of 1: GMP synthase [glutamine-hydrolyzing], gene guaA (GFO_2228), UniProt A0M3J8, EC 6.3.5.2
  XMP + L-glutamine + ATP + H2O = GMP + L-glutamate + AMP + diphosphate + 2 H(+) [RHEA:11680]
  Evidence for the pathway: by sequence model
